Automatic matches of the figure's words to Homo sapiens gene names (unchecked): TNF, NFKB1, RELA

Caption: Exposure to 21% O2 results in increased ROS and decreased antioxidant levels indicating oxidative stress. The elevated oxidative stress activates TNF pathway. Activated TNF induces activation of NF-κB family transcriptional regulators. Increase in NF-κB1/RelA complex binding to its target pro-inflammatory genes result in their upregulation. Green arrows indicate the direction of activation and black arrow indicates NF-κB1/RelA translocation to the nucleus.
Paper: Nuclear factor κB1/RelA mediates inflammation in human lung epithelial cells at atmospheric oxygen levels. Lakshmanan Jagannathan, et al. J Cell Physiol. ;231(7):1611-1620. PMC4845657, F7
Pathway figure: Nuclear factor KB1/RelA mediates inflammation in human lung epithelial cells at atmospheric oxygen levels
